Pyruvate metabolism in Lactococcus lactis
Subsystem of Koduru2022 - Lactococcus lactis subsp. cremoris MG1363 (BioModels MODEL2210190011), a genome-scale metabolic model of Lactococcus lactis. It holds 19 reactions and 24 genes.

1. alcohol dehydrogenase ethanol NAD (ALCD2x), EC 1.1.1.1
   Ethanol + NAD+ <=> Acetaldehyde + H + Nicotinamide adenine dinucleotide reduced  (cytosol)
   Genes: COBRAProtein71 or COBRAProtein7

2. acetaldehyde dehydrogenase acetylating (ACALD), EC 1.2.1.10
   Acetaldehyde + Coenzyme_A + NAD+ <=> Acetyl_CoA + H + Nicotinamide adenine dinucleotide reduced  (cytosol)
   Genes: COBRAProtein7

3. pyruvate dehydrogenase (dihydrolipoamide) reversible (PDHbr), EC 2.3.1.12
   S-Acetyldihydrolipoamide + Coenzyme_A <=> Acetyl_CoA + Dihydrolipoamide  (cytosol)
   Genes: COBRAProtein401

4. Formate C acetyltransferase (PFL), EC 2.3.1.54
   Coenzyme_A + Pyruvate <=> Acetyl_CoA + Formate  (cytosol)
   Genes: COBRAProtein411 and COBRAProtein412

5. pyruvate synthase (POR2)
   Coenzyme_A + fdxo-42 + Pyruvate <=> Acetyl_CoA + CO2 + fdxr-42 + H  (cytosol)
   Genes: COBRAProtein452

6. phosphotransacetylase (PTAr), EC 2.3.1.8
   Acetyl_CoA + Phosphate <=> Acetyl_phosphate + Coenzyme_A  (cytosol)
   Genes: COBRAProtein480

7. acylphosphatase (ACYP_2), EC 3.6.1.7
   Acetyl_phosphate + H2O => Acetate + H + Phosphate  (cytosol)
   Genes: COBRAProtein575

8. acetate-CoA ligase (ACS), EC 6.2.1.1
   Acetate + ATP + Coenzyme_A => Acetyl_CoA + AMP + Diphosphate  (cytosol)
   Genes: COBRAProtein602

9. pyruvate dehydrogenase (PDH), EC 1.2.4.1
   Coenzyme_A + NAD+ + Pyruvate => Acetyl_CoA + CO2 + Nicotinamide adenine dinucleotide reduced  (cytosol)
   Genes: COBRAProtein402 and COBRAProtein399 and COBRAProtein401 and COBRAProtein400

10. Pyruvate dehydrogenase (dihydrolipoamide dehydrogenase) reversible (PDHcr), EC 1.8.1.4
   Dihydrolipoamide + NAD+ <=> H + Lipoamide + Nicotinamide adenine dinucleotide reduced  (cytosol)
   Genes: COBRAProtein400 and COBRAProtein409

11. pyruvate dehydrogenase (acetyl-transferring) (PDHa), EC 1.2.4.1
   H + Lipoamide + Pyruvate => S-Acetyldihydrolipoamide + CO2  (cytosol)
   Genes: COBRAProtein402 and COBRAProtein399

12. lactoylglutathione lyase (LGTHL), EC 4.4.1.5
   Reduced_glutathione + Methylglyoxal => (R)-S-Lactoylglutathione  (cytosol)
   Genes: COBRAProtein580 or COBRAProtein581

13. D-lactate dehydratase (GLYOX3), EC 4.2.1.130
   H2O + Methylglyoxal => D-Lactate  (cytosol)
   Genes: COBRAProtein601

14. D-lactate dehydrogenase (LDH_D), EC 1.1.1.28
   D-Lactate + NAD+ <=> H + Nicotinamide adenine dinucleotide reduced + Pyruvate  (cytosol)
   Genes: COBRAProtein414

15. L lactate dehydrogenase (LDH_L), EC 1.1.1.27
   H + Nicotinamide adenine dinucleotide reduced + Pyruvate <=> L_Lactate + NAD+  (cytosol)
   Genes: COBRAProtein335 or COBRAProtein337 or COBRAProtein336 or COBRAProtein334

16. pyruvate carboxylase (PC), EC 6.4.1.1
   ATP + Bicarbonate + Pyruvate => ADP + H + Oxaloacetate + Phosphate  (cytosol)
   Genes: COBRAProtein408

17. oxaloacetate decarboxylase (OAADC), EC 4.1.1.3
   H + Oxaloacetate => CO2 + Pyruvate  (cytosol)
   Genes: COBRAProtein333

18. pyruvate oxidase (PYROX), EC 1.2.3.3
   H + O2 + Phosphate + Pyruvate => Acetyl_phosphate + CO2 + Hydrogen_peroxide  (cytosol)
   Genes: COBRAProtein489

19. malic enzyme (NADP) (ME2), EC 1.1.1.40
   L_Malate + NADP+ => CO2 + Nicotinamide adenine dinucleotide phosphate reduced + Pyruvate  (cytosol)
   Genes: COBRAProtein333

Genes: COBRAProtein7, COBRAProtein71, COBRAProtein333, COBRAProtein335, COBRAProtein337, COBRAProtein336, COBRAProtein334, COBRAProtein408, COBRAProtein402, COBRAProtein399, COBRAProtein401, COBRAProtein400, COBRAProtein409, COBRAProtein411, COBRAProtein412, COBRAProtein452, COBRAProtein480, COBRAProtein489, COBRAProtein575, COBRAProtein580, COBRAProtein581, COBRAProtein601, COBRAProtein602, COBRAProtein414